Type: peptide

Targets:
1. erb-b2 receptor tyrosine kinase 3 [ERBB3] (non-selective; human)
2. erb-b2 receptor tyrosine kinase 4 [ERBB4] (non-selective; human)

Ligand: neuregulin-2